# Simetride (JAN)
KEGG drug D01962

[Properties]
* Formula: C28H38N2O6
* Exact mass: 498.2730
* Mol weight: 498.61

[Efficacy]
* Analgesic

[Cross-references]
* CAS: 154-82-5
* PubChem: 7849024
* LigandBox: D01962
* J-GLOBAL: J10.216D
